Meclizine H1-Antihistamine Action
Source: PathBank, through Pathway Commons. Organism: Homo sapiens.
The pairs below are inferred automatically from reactions and complexes. Any citations are for those, not for the pair itself.

Binary relations derived from the pathway's reactions:
- histamine affects HRH1 [PMID 2419744, 11238657, 12147327, 16354729, 18360087, 23333628].
- 1-phosphatidyl-1D-myo-inositol 4,5-bisphosphate is consumed under control of PLCB1 [PMID 11672421, 11752597, 15219998, 15343367, 17376402].
- 1-phosphatidyl-1D-myo-inositol 4,5-bisphosphate is used to produce 1D-myo-inositol 1,4,5-trisphosphate [PMID 7486687, 10579907, 11399424, 11672421, 11752597, 13678960 and 5 more]; 1,2-diacyl-sn-glycerol.
- PLCB1 controls production of 1D-myo-inositol 1,4,5-trisphosphate [PMID 1319997, 1328213, 1708307, 2558572, 3144974, 7683662 and 35 more]; 1,2-diacyl-sn-glycerol [PMID 1333955, 1374290, 1376928, 1599430, 1644792, 1705565 and 20 more].
- ITPR1 controls transport of the chemical calcium(2+) [PMID 1693919, 11413485, 12471263, 15545263, 16920709, 17429043 and 5 more].
- Found in complexes with one another: GNAQ, GNB1, GNG2, HRH1 [PMID 7972043, 9238069, 10518015, 15004227, 15782186, 16099817 and 3 more].
- GNAQ interacts with PLCB1 [PMID 11753430, 12193606, 16754659].
- NFKB1 interacts with PRKCB.

Genes (8): GNAQ, GNB1, GNG2, HRH1, ITPR1, NFKB1, PLCB1, PRKCB
Small molecules (5): 1,2-diacyl-sn-glycerol; 1-phosphatidyl-1D-myo-inositol 4,5-bisphosphate; 1D-myo-inositol 1,4,5-trisphosphate; calcium(2+); histamine